MNXR187431: reaction in the MetaNetX namespace

Reaction: norspermidine-2,3-dihydroxybenzoate + ACP = O-[S-2,3-dihydroxybenzoylpantetheine-4'-phosphoryl]-L-serine residue + norspermidine
Not balanced or not checked.
Compounds:
- norspermidine-2,3-dihydroxybenzoate (MNXM12484; metacycM:CPD-11950), C13H23N3O3, charge 2, SMILES [NH3+]CCC[NH2+]CCCNC(=O)C1=C(O)C(O)=CC=C1
- ACP (MNXM740696; seedM:cpd11493)
- O-[S-2,3-dihydroxybenzoylpantetheine-4'-phosphoryl]-L-serine residue (MNXM163537; chebi:90610), C21H29N3O11PS*2, charge -1, SMILES [*]N[C@@H](COP(=O)([O-])OCC(C)(C)[C@@H](O)C(=O)NCCC(=O)NCCSC(=O)C1=C(O)C(O)=CC=C1)C([*])=O
- norspermidine (MNXM2217; chebi:57920), C6H20N3, charge 3, SMILES [NH3+]CCC[NH2+]CCC[NH3+]

The same reaction in each source database:
- ModelSEED rxn47422: Bis(3-aminopropyl)amine + 2,3-dihydroxybenzoate-VibB = H+ + ACP + DHB-NSPD
